# BkdR regulon

Organism: Bacillus halodurans C-125
Source: RegPrecise 3
Regulator type: Transcription factor
Regulation mode: activator
Size: 5 genes in 1 operons
Method: comparative genomics reconstruction; positions are relative to the first gene's start codon

Regulated operons:
Operon bcd-lpdV-bkdAA-bkdAB-bkdB
  Site: TGCAATAATTTGCA at -226 (score 5.6)
  bcd (BH2765): Leucine dehydrogenase (EC 1.4.1.9)
  lpdV (BH2764): Branched-chain alpha-keto acid dehydrogenase E3 subunit (dihydrolipoamide dehydrogenase)
  bkdAA (BH2763): Branched-chain alpha-keto acid dehydrogenase E1 subunit (2-oxoisovalerate dehydrogenase alpha subunit)
  bkdAB (BH2762): Branched-chain alpha-keto acid dehydrogenase E1 subunit (2-oxoisovalerate dehydrogenase beta subunit)
  bkdB (BH2761): Branched-chain alpha-keto acid dehydrogenase E2 subunit (lipoamide acyltransferase)

Biological process: Branched-chain amino acid degradation
Regulator family: Fis
Regulator locus tag: BH2766
Regulog: BkdR - Bacillales
